Reaction: 4,4-dimethyl-5alpha-cholest-8-en-3beta-ol + 2 a reduced b-type cytochrome + O2 = 4alpha-hydroxymethyl-4beta-methyl-5alpha-cholest-8-en-3beta-ol + 2 an oxidized b-type cytochrome + H2O
Not balanced or not checked.
Compounds:
- 4,4-dimethyl-5alpha-cholest-8-en-3beta-ol (MNXM5534; chebi:87044), C29H50O, charge 0, SMILES CC(C)CCC[C@@H](C)[C@H]1CC[C@H]2C3=C(CC[C@]12C)[C@@]1(C)CC[C@H](O)C(C)(C)[C@@H]1CC3
- a reduced b-type cytochrome (MNXM726611; metacycM:Cytochromes-B-Reduced), C34H30FeN4O4*, charge -2, SMILES [*][Fe-2]123N4C5=CC6=[N+]1C(=CC1=C(C=C)C(C)=C(C=C7C(C)=C(CCC(=O)[O-])C(=[N+]72)C=C4C(CCC(=O)[O-])=C5C)N13)C(C)=C6C=C
- O2 (MNXM735438; chebi:15379), O2, charge 0, SMILES O=O
- 4alpha-hydroxymethyl-4beta-methyl-5alpha-cholest-8-en-3beta-ol (MNXM726095; chebi:87045), C29H50O2, charge 0, SMILES CC(C)CCC[C@@H](C)[C@H]1CC[C@H]2C3=C(CC[C@]12C)[C@@]1(C)CC[C@H](O)[C@@](C)(CO)[C@@H]1CC3
- an oxidized b-type cytochrome (MNXM726594; metacycM:Cytochromes-B-Oxidized), C34H30FeN4O4*, charge -1, SMILES [*][Fe-]123N4C5=CC6=[N+]1C(=CC1=C(C=C)C(C)=C(C=C7C(C)=C(CCC(=O)[O-])C(=[N+]72)C=C4C(CCC(=O)[O-])=C5C)N13)C(C)=C6C=C
- H2O (WATER; mnx:WATER), H2O, charge 0, SMILES [H]O[H]

The same reaction in each source database:
- MetaCyc: 4,4-dimethyl-5alpha-cholesta-8-en-3beta-ol + dioxygen + 2 a ferrocytochrome b5 + 2 H+ => 4alpha-hydroxymethyl-4beta-methyl-5alpha-cholesta-8-en-3beta-ol + H2O + 2 a ferricytochrome b5

Names: 4,4-dimethyl-5alpha-cholesta-8-en-3-beta-ol 4-hydroxylase

Source identifiers: MetaCyc RXN66-15
MetaNetX MNXR123679
